Organism: Mus musculus
Source: UbiBrowser, known E3 ligase substrates

Substrates (1):
- Trim17 (tripartite motif-containing 17): PMID 22199232

E3 family: RING
E3 ubiquitin ligase: Trim17 (tripartite motif-containing 17)
